Relations of Homo sapiens PCDHB18P in Comparative Toxicogenomics Database, through Pathway Commons
Gene-to-gene relations here were derived automatically, often by joining two papers through a shared chemical. They need not mean that one gene acts on the other.

PCDHB18P is affected by CGP 52608 [PMID 28238834]; aflatoxin B1 [PMID 27153756]; benzo[a]pyrene [PMID 27901495]; permethrin [PMID 37047231].
PCDHB18P is in a complex with RORA.